A KEGG ortholog group

## Functional classification
- KEGG Orthology (KO) > Brite Hierarchies > Protein families: signaling and cellular processes > Prokaryotic defense system
- Prokaryotic defense system > Toxin-antitoxin system (TA system) > Type II TA system > Type II TA system related factors

Name of this ortholog: multiple stress resistance protein BhsA
KEGG ortholog K12151
Symbol: bhsA

## Genes in model organisms
- Escherichia coli K-12 MG1655: bhsA

## References
- Zhang XS et al. YcfR (BhsA) influences Escherichia coli biofilm formation through stress response and surface hydrophobicity. J Bacteriol 189:3051-62 (2007) doi:10.1128/JB.01832-06
